Receptor: ADORA3
Organism: Homo sapiens
Protein name: Adenosine receptor A3

Ligands in cell-cell communication lists:
ENTPD1 (Ectonucleoside triphosphate diphosphohydrolase 1): listed by CellPhoneDB (via LIANA), CellPhoneDB v5, LIANA consensus, OmniPath ligrecextra; Signaling by Ectonucleoside; ligand-receptor
ADO (2-aminoethanethiol dioxygenase): listed by Cellinker (via LIANA), LIANA consensus
Adenosine: listed by MEBOCOST, MetaLinksDB; metabolite receptor; metabolite activation; PMID 23956030, 26194548, 28598776
AGT (Angiotensinogen): listed by NicheNet v1; predicted
APLN (Apelin): listed by NicheNet v1; predicted
Adenosine (made or released through SLC29A1+NT5E): listed by CellPhoneDB v5; Signaling by Adenosine; ligand-receptor
Adenosine (made or released through SLC29A2+NT5E): listed by CellPhoneDB v5; Signaling by Adenosine; ligand-receptor
Adenosine (made or released through SLC29A3+NT5E): listed by CellPhoneDB v5; Signaling by Adenosine; ligand-receptor
Adenosine (made or released through SLC29A4+NT5E): listed by CellPhoneDB v5; Signaling by Adenosine; ligand-receptor
C5 (Complement C5): listed by NicheNet v1; predicted
CCL19 (C-C motif chemokine 19): listed by NicheNet v1; predicted
CCL20 (C-C motif chemokine 20): listed by NicheNet v1; predicted
CCL21 (C-C motif chemokine 21): listed by NicheNet v1; predicted
CCL25 (C-C motif chemokine 25): listed by NicheNet v1; predicted
CCL27 (C-C motif chemokine 27): listed by NicheNet v1; predicted
CCL28 (C-C motif chemokine 28): listed by NicheNet v1; predicted
CCL5 (C-C motif chemokine 5): listed by NicheNet v1; predicted
CORT (Cortistatin): listed by NicheNet v1; predicted
CXCL10 (C-X-C motif chemokine 10): listed by NicheNet v1; predicted
CXCL11 (C-X-C motif chemokine 11): listed by NicheNet v1; predicted
CXCL12 (Stromal cell-derived factor 1): listed by NicheNet v1; predicted
CXCL13 (C-X-C motif chemokine 13): listed by NicheNet v1; predicted
CXCL16 (C-X-C motif chemokine 16): listed by NicheNet v1; predicted
CXCL2 (C-X-C motif chemokine 2): listed by NicheNet v1; predicted
CXCL3 (C-X-C motif chemokine 3): listed by NicheNet v1; predicted
CXCL5 (C-X-C motif chemokine 5): listed by NicheNet v1; predicted
CXCL6 (C-X-C motif chemokine 6): listed by NicheNet v1; predicted
CXCL9 (C-X-C motif chemokine 9): listed by NicheNet v1; predicted
GAL (Galanin peptides): listed by NicheNet v1; predicted
INSL5 (Insulin-like peptide INSL5): listed by NicheNet v1; predicted
NPY (Pro-neuropeptide Y): listed by NicheNet v1; predicted
NT5E+SLC29A1: listed by OmniPath ligrecextra; PMID 32514148
NT5E+SLC29A2: listed by OmniPath ligrecextra; PMID 32514148
NT5E+SLC29A3: listed by OmniPath ligrecextra; PMID 32514148
NT5E+SLC29A4: listed by OmniPath ligrecextra; PMID 32514148
PDYN (Proenkephalin-B): listed by NicheNet v1; predicted
PENK (Proenkephalin-A): listed by NicheNet v1; predicted
PF4 (Platelet factor 4): listed by NicheNet v1; predicted
PMCH (Pro-MCH): listed by NicheNet v1; predicted
PNOC (Prepronociceptin): listed by NicheNet v1; predicted
POMC (Pro-opiomelanocortin): listed by NicheNet v1; predicted
PPBP (Platelet basic protein): listed by NicheNet v1; predicted
PPY (Pancreatic polypeptide prohormone): listed by NicheNet v1; predicted
PYY (Peptide YY): listed by NicheNet v1; predicted
RLN3 (Relaxin-3): listed by NicheNet v1; predicted
SAA1 (Serum amyloid A-1 protein): listed by NicheNet v1; predicted
SLC29A1+NT5E: listed by CellChatDB v2; Adenosine signalling; non-protein signaling; PMID 32514148
SLC29A2+NT5E: listed by CellChatDB v2; Adenosine signalling; non-protein signaling; PMID 32514148
SLC29A3+NT5E: listed by CellChatDB v2; Adenosine signalling; non-protein signaling; PMID 32514148
SLC29A4+NT5E: listed by CellChatDB v2; Adenosine signalling; non-protein signaling; PMID 32514148
SST (Somatostatin): listed by NicheNet v1; predicted